Protein-S-farnesyl-L-cysteines (cpd27954) in ModelSEED biochemistry

formula C18H30NOR2S, charge 1; SMILES *[NH2+][C@@H](CSC/C=C(\C)CC/C=C(\C)CCC=C(C)C)C(*)=O

Synonyms: S-(2E,6E)-farnesyl-L-cysteine residue; S-(2E,6E)-farnesylcysteine residue; S-farnesyl-L-cysteine residue; S-farnesylcysteine residue; a [protein] S-farnesyl-L-cysteine; a [protein]-S-farnesyl-L-cysteine; a farnesylated protein

MetaCyc Protein-S-farnesyl-L-cysteines; ChEBI 86019

Formed in:
- Farnesyldiphosphate + PROT-CYS <=> PPi + Protein-S-farnesyl-L-cysteines (rxn43919)
Consumed in:
- Protein-S-farnesyl-L-cysteines <=> PROTEIN-C-TERMINAL-S-ETC-CYSTEINE + Peptides (rxn22058, EC 3.4.24.84)